EC 2.5.1.B46: PT2 (BRENDA)

Protein in Boesenbergia rotunda: A0A6H1NQ63 [Liew 2020]
Substrates and products in Boesenbergia rotunda: cardamonin + dimethylallyl diphosphate -> alpinetin + ? [Liew 2020]; the enzyme is not involved in the prenylation of pinostrobin chalcone and shows no activity with 2'-hydroxychalcone, 4-bromo-2'-hydroxy-4',6'-dimethoxychalcone, 2'-hydroxy-4'-methoxychalcone, naringenin, pinostrobin, pinocembrin, 2-cyclohexenol, and 2-cyclopentanol [Liew 2020]; pinostrobin chalcone + dimethylallyl diphosphate -> pinostrobin + ? [Liew 2020]; pinostrobin chalcone + geranyl diphosphate -> pinostrobin + ? [Liew 2020]
Subunits in Boesenbergia rotunda: x * 43000, SDS-PAGE [Liew 2020]; x * 43400, calculated from amino acid sequence [Liew 2020]
pI in Boesenbergia rotunda: 9.9 (calculated from amino acid sequence) [Liew 2020]
Cloning in Boesenbergia rotunda: expressed in Boesenbergia rotunda cell suspension cultures via Agrobacterium-mediated transformation [Liew 2020]
Names used in Boesenbergia rotunda: PT2 [Liew 2020]

References:
[Liew 2020] Liew, Y.J.M.; Lee, Y.K.; Khalid, N.; Rahman, N.A.; Tan, B.C. Enhancing flavonoid production by promiscuous activity of prenyltransferase, BrPT2 from Boesenbergia rotunda (2020), PeerJ, 8, e9094 .